SCAP, SREBF chaperone (Homo sapiens)
====================================

Lipid-related gene in the LIPID MAPS Proteome Database (LMP001471). Gene ID 22937. UniProt Q12770.

Synonyms: -
Alternate names: sterol regulatory element-binding protein cleavage-activating protein; SREBP cleavage-activating protein; sterol regulatory element binding protein cleavage-activating protein
Map Location: 3p21.31
Summary: This gene encodes a protein with a sterol sensing domain (SSD) and seven WD domains. In the presence of cholesterol, this protein binds to sterol regulatory element binding proteins (SREBPs) and mediates their transport from the ER to the Golgi. The SREBPs are then proteolytically cleaved and regulate sterol biosynthesis. [provided by RefSeq, Jul 2008]
Function: Escort protein required for cholesterol as well as lipid homeostasis. Regulates export of the SCAP/SREBF complex from the ER upon low cholesterol. Formation of a ternary complex with INSIG at high sterol concentrations leads to masking of an ER-export signal in SCAP and retention of the complex in the ER. Low sterol concentrations trigger release of INSIG, a conformational change in the SSC domain of SCAP, unmasking of the ER export signal, recruitment into COPII-coated vesicles, transport to the Golgi complex, proteolytic cleavage of SREBF in the Golgi, release of the transcription factor fragment of SREBF from the membrane, its import into the nucleus and up-regulation of LDLR, INSIG1 and the mevalonate pathway (By similarity).
Induction: By androgen-bound AR and glucocorticoid-bound NR3C1 in a prostate cancer cell line (LNCaP).
Similarity: Belongs to the WD repeat SCAP family.
Similarity: Contains 1 SSD (sterol-sensing) domain.
Similarity: Contains 7 WD repeats. {ECO
Subcellular Location: Endoplasmic reticulum membrane {ECO
Subunit: Membrane region forms a homotetramer. Forms a stable complex with SREBF1/SREBP1 or SREBF2/SREBP2 through its C-terminal cytoplasmic domain. Forms a ternary complex with INSIG1 or INSIG2 through its transmembrane domains at high sterol concentrations. Interacts with the SEC23/SEC24 complex in a SAR1-GTP-dependent manner through an ER export signal in its third cytoplasmic loop. Binds cholesterol through its SSC domain (By similarity). Component of SCAP/SREBP complex composed of SREBF2, SCAP and RNF139; the complex hampers the interaction between SCAP and SEC24B, thereby reducing SREBF2 proteolytic processing. Interacts with RNF139; the interaction inhibits the interaction of SCAP with SEC24B and hampering the ER to Golgi transport of the SCAP/SREBP complex.
Reactome pathways: Metabolism; Metabolism of lipids and lipoproteins; Regulation of cholesterol biosynthesis by SREBP (SREBF)
GO function: unfolded protein binding (NAS)
GO process: aging (IEA); cholesterol metabolic process (IEA); negative regulation of cholesterol biosynthetic process (NAS); positive regulation of low-density lipoprotein particle receptor biosynthetic process (NAS); regulation of fatty acid biosynthetic process (IEA); response to hypoxia (IEA); response to insulin (IEA); small molecule metabolic process (TAS); SREBP signaling pathway (IMP)
GO component: cytoplasmic vesicle (IEA); endoplasmic reticulum (NAS); endoplasmic reticulum membrane (IEA); Golgi apparatus (NAS); Golgi membrane (TAS); integral component of membrane (NAS); protein complex (IEA)
Domains: Sterol-sensing domain; WD40 repeat, conserved site; WD40-repeat-containing domain; WD40/YVTN repeat-like-containing domain; WD40_repeat